RplT regulon
Bacillus subtilis 168, DBTBS 4.1

Regulator gene: ribosomal protein L20
Factor type: Involved in transcriptional antitermination
Positions: relative to the transcription start

Repressed targets (4):
Operon infC-rpmI-rplT-ysdA
  - infC, initiation factor IF-3: SigA promoter, site AAGCAGAAGCACCCGCTTCTCACCTGATTGACACATGCATGTAGTTGGCAGGTTG at +19:+73, Choonee N, et al. (2007): NB RG SDM, in-vitro assay, OV FT, toeprint
  - rpmI, ribosomal protein L35
  - rplT, ribosomal protein L20
  - ysdA, putative membrane component
